# Dgat2, diacylglycerol O-acyltransferase 2 (Rattus norvegicus)

Lipid-related gene in the LIPID MAPS Proteome Database (LMP012981). Gene ID 252900. UniProt Q5FVP8.

Synonyms: ARAT;
Alternate names: diacylglycerol O-acyltransferase 2; diglyceride acyltransferase 2; retinol O-fatty-acyltransferase; acyl-CoA retinol O-fatty-acyltransferase;
Map Location: 1q32
EC Number: 2.3.1.20
Summary: catalyzes a reaction in which diacylglycerol is covalently joined to long chain fatty acyl-CoAs [RGD, Feb 2006]
Catalytic Activity: Acyl-CoA + 1,2-diacylglycerol = CoA + triacylglycerol.
Catalytic Activity: Acyl-CoA + retinol = CoA + retinyl ester.
Enzyme Regulation: Inhibited by niacin
Function: Essential acyltransferase that catalyzes the terminal and only committed step in triacylglycerol synthesis by using diacylglycerol and fatty acyl CoA as substrates. Required for synthesis and storage of intracellular triglycerides. Probably plays a central role in cytosolic lipid accumulation. In liver, is primarily responsible for incorporating endogenously synthesized fatty acids into triglycerides. Functions also as an acyl-CoA retinol acyltransferase (ARAT) (By similarity)
Pathway: Glycerolipid metabolism; triacylglycerol biosynthesis.
Similarity: Belongs to the diacylglycerol acyltransferase family
Subcellular Location: Endoplasmic reticulum membrane {ECO:0000250}; Multi-pass membrane protein . Lipid droplet .
Subunit: Forms multimeric complexes consisting of several DGAT2 subunits
KEGG pathways: Fat digestion and absorption; Glycerolipid metabolism; Metabolic pathways; Triacylglycerol biosynthesis
Reactome pathways: Acyl chain remodeling of DAG and TAG; Fatty acid, triacylglycerol, and ketone body metabolism; Glycerophospholipid biosynthesis; Metabolism; Metabolism of lipids and lipoproteins; Phospholipid metabolism; Triglyceride Biosynthesis
GO function: 2-acylglycerol O-acyltransferase activity (IEA); diacylglycerol O-acyltransferase activity (IDA); retinol O-fatty-acyltransferase activity (IEA)
GO process: cellular response to oleic acid (IEA); cellular triglyceride homeostasis (IEA); cholesterol homeostasis (IEA); diacylglycerol metabolic process (IEA); fat pad development (IEA); fatty acid homeostasis (IEA); glycerol metabolic process (IEA); lipid storage (IEA); long-chain fatty-acyl-CoA metabolic process (IEA); low-density lipoprotein particle clearance (IEA); triglyceride biosynthetic process (IEA)
GO component: integral component of endoplasmic reticulum membrane (IEA); intracellular membrane-bounded organelle (IDA); lipid particle (IEA); mitochondrion (IEA); perinuclear region of cytoplasm (IEA)
Domains: Diacylglycerol acyltransferase